A compound

Properties
Formula: C10H18N5O20P5
Exact mass: 682.9233
Mol weight: 683.14

Reactions
ATP + GTP <=> AMP + this compound (R00429, EC 2.7.6.5)
this compound + H2O <=> Guanosine 3',5'-bis(diphosphate) + Orthophosphate (R03409, EC 3.6.1.11, 3.6.1.40)

Pathways
Purine metabolism (map00230)
Metabolic pathways (map01100)
Biofilm formation - Escherichia coli (map02026)

Name of this compound: Guanosine 3'-diphosphate 5'-triphosphate
KEGG compound C04494
Also called: Guanosine 5'-triphosphate,3'-diphosphate

Cross-references
CAS: 38918-96-6
PubChem: 7111
ChEBI: 16690
PDB-CCD: 0O2[PDBj] C1Z[PDBj]
J-GLOBAL: J40.057B
